Biosynthesis of Cytosporone A, Acyl trihydroxyphenylacetic acid, Cytosporone C, Cytosporone D and 1 more in Gnomonia sp. strain CS-52-56

Organism: Gnomonia sp. strain CS-52-56 (NCBI taxon 2011790)
Biosynthetic class: PKS, Type I; PKS, Type I
Locus: OR777943, positions 1-50445. Evidence linking the locus to the compound: Heterologous expression [doi:10.1021/jacs.3c14066]
Annotation: completeness unknown, quality questionable.

Compounds
Cytosporone A: C16H22O5, 294.1467 Da; SMILES CCCCCCCC(=O)C1=C(CC(=O)O)C=C(O)C=C1O; structure evidence: NMR [doi:10.1021/ol006680s, doi:10.1021/jacs.3c14066]; database ids npatlas:NPA032577
Acyl trihydroxyphenylacetic acid: C16H22O6, 310.1416 Da; SMILES OC1=C(O)C(O)=C(C(CCCCCCC)=O)C(CC(O)=O)=C1; structure evidence: NMR [doi:10.1021/jacs.3c14066]; Mass spectrometry [doi:10.1021/jacs.3c14066]
Cytosporone C: C16H22O4, 278.1518 Da; SMILES CCCCCCCC1OC(=O)CC2=C1C(O)=CC(O)=C2; structure evidence: NMR [doi:10.1021/ol006680s, doi:10.1021/jacs.3c14066]; database ids npatlas:NPA032578
Cytosporone D: C16H22O5, 294.1467 Da; SMILES CCCCCCCC1C2=C(C(=C(C=C2CC(=O)O1)O)O)O; structure evidence: NMR [doi:10.1021/ol006680s, doi:10.1021/jacs.3c14066]; database ids npatlas:NPA008093
Cytosporone E: C15H20O5, 280.1311 Da; SMILES CCCCCCCC1OC(=O)C2=CC(O)=C(O)C(O)=C21; structure evidence: NMR [doi:10.1021/ol006680s, doi:10.1021/jacs.3c14066]; Mass spectrometry [doi:10.1021/ol006680s, doi:10.1021/jacs.3c14066]; database ids npatlas:NPA032576

References: doi:10.1021/jacs.3c14066, doi:10.1021/ol006680s